Possible Homo sapiens genes, matched automatically to the figure's text: HK2, PFKFB3, BCAR4, GLUL, MYC, AXL, MED1, CDK9, AREG, RHOA, ARHGAP29, CCL2, CSF1, LPAR3, IL6, CSF3, CSF2, MT-CO2, CXCL5, ELMO3
Possible Mus musculus genes, matched automatically to the figure's text: Hk2, Pfkfb3, Glul, Myc, Axl, Med1, Cdk9, Areg, Rhoa, Arhgap29, Ccl2, Csf1, Lpar3, Il6, Csf3, Csf2, mt-Co2, Cxcl5, Tead2, Elmo3

Caption: YAP downstream targets in cancer cells. The figure aims to give an overview about the downstream targets of YAP involved in a given step of cancer development taking into consideration studies led in vitro, in vivo and referring also to some correlations with poor prognosis in human patients. Steps of cancer development (indicated in bold uppercase) are proliferation, survival, invasion, migration and immunosuppression. They are linked to a given pathway by black bold arrows. Thin black arrows indicate either YAP-dependent protein overexpression (if the protein is reported in black) or protein downregulation (if reported in red). If the molecular pathway involves the contribution of additional YAP-dependent proteins expression, they are reported close to the arrows and preceded by “+”. Otherwise, red lines mean a block or an inhibition of a given pathway. AP-1: activator protein-1; AREG: amphiregulin; ARHGAP29: Rho GTPase activating protein 29; AXL: AXL receptor tyrosine kinase; BCAR4: breast cancer antiestrogen resistance 4; BM: basement membrane; CCL2: C-C motif chemokine ligand 2; CDK9: cyclin-dependent kinase 9; COX2: cyclooxygenase-2; CSF: colony stimulating factor; CXCL5: C-X-C motif chemokine ligand 5; ECM: extracellular matrix; ELMO3: engulfment and cell motility 3; GLUL: glutamate-ammonia ligase; H3K29: monomethylation oh histone 3; HK2: hexokinase 2; IL-6: interleukin 6; LIMK: LIM domain kinase 1; LY3009120: pan-RAF inhibitor; MED1: mediator complex subunit 1; MDSC: Myeloid-derived suppressor cells; NK: natural killer; LPAR3: LPA receptor 3; PARD6b: Par-6 Family cell polarity regulator beta; PD-L1: programmed death-ligand 1; PFKFB3: phosphofructokinase; ROCK: Rho-associated coiled-coil containing protein kinase 1; Tregs: regulatory T cells; 5FU: 5 fluorouracil.
Paper: An Updated Understanding of the Role of YAP in Driving Oncogenic Responses. Giampaolo Morciano, et al. Cancers (Basel). 2021 Jun;13(12):3100. PMC8234554, F3
Pathway figure: An Updated Understanding of the Role of YAP in Driving Oncogenic Responses
